MNXR96636: Alkaline ceramidase ceramide 2 endoplasmic reticulum

Reaction: tetracosanoyl-CoA + Phytosphingosine = Ceramide 2 Phytosphingosinen C240 + CoA
Not balanced or not checked.
Compounds:
- tetracosanoyl-CoA (MNXM1104012; chebi:65052), C45H78N7O17P3S, charge -4, SMILES CCCCCCCCCCCCCCCCCCCCCCCC(=O)SCCNC(=O)CCNC(=O)[C@H](O)C(C)(C)COP(=O)([O-])OP(=O)([O-])OC[C@H]1O[C@@H](N2C=NC3=C2N=CN=C3N)[C@H](O)[C@@H]1OP(=O)([O-])[O-]
- Phytosphingosine (MNXM1104920; biggM:psphings)
- Ceramide 2 Phytosphingosinen C240 (MNXM2988; biggM:cer2_24)
- CoA (MNXM727276; chebi:57287), C21H32N7O16P3S, charge -4, SMILES CC(C)(COP(=O)([O-])OP(=O)([O-])OC[C@H]1O[C@@H](N2C=NC3=C2N=CN=C3N)[C@H](O)[C@@H]1OP(=O)([O-])[O-])[C@@H](O)C(=O)NCCC(=O)NCCS

The same reaction in each source database:
- BiGG CERASE224er (Alkaline ceramidase ceramide 2 endoplasmic reticulum): Phytosphingosine C18H40NO3 + Tetracosanoyl CoA   n C240CoA  C45H78N7O17P3S = Ceramide 2  Phytosphingosinen C240  C42H85NO4 + Coenzyme A + H+
- BiGG CERS224 (Ceramide 2 synthase 24C): Coenzyme A + H+ + Ceramide 2  Phytosphingosinen C240  C42H85NO4 = Phytosphingosine C18H40NO3 + Tetracosanoyl CoA   n C240CoA  C45H78N7O17P3S
- BiGG CERS224er (Ceramide 2 synthase 24C endoplasmic reticular): Ceramide 2  Phytosphingosinen C240  C42H85NO4 + Coenzyme A + H+ = Phytosphingosine C18H40NO3 + Tetracosanoyl CoA   n C240CoA  C45H78N7O17P3S
